SMC1/SMC3 role in DNA damage - Cornelia de Lange Syndrome
Homo sapiens pathway, WikiPathways WP5118
Classified as: Cornelia de Lange syndrome; disease pathway

Role of cohesin subunits SMC1 and SMC3 during DNA damage response.

Steps of the pathway (the order is not curated; it follows the arrows of the diagram):
1. 2xATM complex => ATM (ATM dimer autophosphorylates to create a phosphorylated ATm monomer.; PMID 28924389)
2. SMC1A modifies SMC1A (catalysed by ATM (itself stimulated by PAXIP1, MDC1; inhibited by RAD18); PMID 28924389)
3. BRCA1 modifies BRCA1 (catalysed by ATM; PMID 28924389)
4. SMC3 modifies SMC3 (catalysed by ATM; PMID 30487431)
5. NBN modifies NBN (catalysed by ATM; PMID 28924389)

Also drawn, without a connecting line: BRCA1; ATM

Gene products (11): SMC3, RAD21, SMC1A, BRCA1, NBN, MRE11, RAD50, ATM, PAXIP1, RAD18, MDC1

Diagram labels: SMC1A/SMC3 Role in DNA Damage Repair; Legend; DSB; Stimulation; Inhibition; Chromatid; Recruitment; Ionizing Radiation; Double Strand Break; S Phase Arrest
Notes on components:
- ATM: While SMC1A is specifically phosphorylated by phosphorylated ATM, no information was found on if the same applies to SMC3.
References:
- Yi F et al. (2017) Structural Maintenance of Chromosomes protein 1: Role in Genome Stability and Tumorigenesis. Int J Biol Sci. PMID 28924389
- Litwin I et al. (2018) The Emerging Role of Cohesin in the DNA Damage Response. Genes (Basel). PMID 30487431